Organism: Carnobacterium sp. (strain St2)

Member: Glutamate racemase, gene murI, UniProt Q9L4V5, EC 5.1.1.3
  L-glutamate = D-glutamate [RHEA:12813]
  Function: Provides the (R)-glutamate required for cell wall biosynthesis.
  Evidence for the pathway: by sequence model

Pathway: peptidoglycan biosynthesis (cell wall biogenesis) in Carnobacterium sp. (strain St2).
